Curated chemical-gene interactions, Comparative Toxicogenomics Database
Organism: organism not stated

Interactions in context:
- the compound binds to and results in decreased activity of DRD3 protein (PMID 19369551)

Compound: ((E)-N-4-(1,2,3,4-tetrahydroisoquinolin-2-yl)butyl)-3-phenylacrylamide (MeSH C476326)
